Caption: Pathways involved in glucose, ketone body, and lipid metabolism. Glucose can be catabolized via glycolysis or the pentose phosphate pathway to produce intermediate metabolites that promote cell growth and function. Oxidation of glucose generates pyruvate, which is shuttled into mitochondria where it is converted to acetyl-CoA. Utilization of acetyl-CoA in the TCA cycle generates several intermediates that can be used for nucleotide, lipid, and amino acid synthesis. Electrons from the reducing equivalents NADH and FADH2 are used for oxidative phosphorylation (OXPHOS) to generate ATP. Healthy neurons are highly glycolytic catabolizing glucose via glycolysis and the TCA cycle in order to produce ATP through OXPHOS. Metabolic instability and decreased glucose utilization in AD patients can be detected by metabolomics approaches and fluorodeoxyglucose positron emission tomography. Impaired glycolytic processes in the brain can cause a shift toward the use of alternative fuel sources including ketone bodies and fatty acids. Processing of ketone bodies and fatty acids can produce acetyl-CoA for use in the TCA cycle and OXPHOS. αKG, alpha-ketoglutaric acid; βOHB, β-hydroxybutyric acid; CACT, carnitine acylcarnitine translocase; CPT1/CPT2, carnitine palmitoyltransferase 1/2; FACS, fatty acyl-CoA synthetase; FADH2, flavin adenine dinucleotide + hydrogen (H); FATP, fatty acid transport protein; GLUT, glucose transporter; IMM, inner mitochondrial membrane; MCT1/MCT2, monocarboxylate transporter 1/2; NADH, nicotinamide adenine dinucleotide (NAD) + hydrogen (H); OMM, outer mitochondrial membrane; TCA, tricarboxylic acid.
Paper: Application of Metabolomics in Alzheimer’s Disease. Jordan Maximillian Wilkins, et al. Front Neurol. 2017;8:719. PMC5770363, F1
Pathway figure: Pathways involved in glucose, ketone body, and lipid metabolism
